MNXR130144: streptopain

Reaction: AG-3-nitrotyrosine + 2-Aminobenzoyl-GIK = 2-Aminobenzoyl-GIKAG-3-nitrotyrosine + H2O
Not balanced or not checked.
Compounds:
- AG-3-nitrotyrosine (MNXM162303; sabiorkM:26027)
- 2-Aminobenzoyl-GIK (MNXM165727; sabiorkM:26056)
- 2-Aminobenzoyl-GIKAG-3-nitrotyrosine (MNXM165728; sabiorkM:26057)
- H2O (WATER; mnx:WATER), H2O, charge 0, SMILES [H]O[H]
EC numbers: 3.4.22.10 (streptopain)

The same reaction in each source database:
- SABIO-RK 10907: H2O + 2-Aminobenzoyl-GIKAG-3-nitrotyrosine = AG-3-nitrotyrosine + 2-Aminobenzoyl-GIK
